MNXR129845: leucyl aminopeptidase

Reaction: Arginyl-Glycine + H2O = glycine + arginine
Mass and charge balanced.
EC numbers: 3.4.11.1 (leucyl aminopeptidase); 3.4.13

The same reaction in each source database:
- SABIO-RK 10577: H2O + Arg-Gly = Glycine + Arginine
